Reaction: UDP + 3-alpha-D-Galactosyl-[lipopolysaccharide glucose] = UDP-alpha-D-galactose + LPS
Not balanced or not checked.
Compounds:
- UDP (MNXM1102128; chebi:58223), C9H11N2O12P2, charge -3, SMILES O=C1C=CN([C@@H]2O[C@H](COP(=O)([O-])OP(=O)([O-])[O-])[C@@H](O)[C@H]2O)C(=O)N1
- 3-alpha-D-Galactosyl-[lipopolysaccharide glucose] (MNXM7004; keggC:C04473)
- UDP-alpha-D-galactose (MNXM1104754; chebi:66914), C15H22N2O17P2, charge -2, SMILES O=C1C=CN([C@@H]2O[C@H](COP(=O)([O-])OP(=O)([O-])O[C@H]3O[C@H](CO)[C@H](O)[C@H](O)[C@H]3O)[C@@H](O)[C@H]2O)C(=O)N1
- LPS (MNXM738758; seedM:cpd11649)

The same reaction in each source database:
- ModelSEED: UDP-galactose + LPS = UDP + 3-alpha-D-Galactosyl-[lipopolysaccharide glucose]

Names: UDPgalactose:lipopolysaccharide 3-alpha-D-galactosyltransferase; R01997; UDP-alpha-D-galactose:lipopolysaccharide 3-alpha-D-galactosyltransferase; lipopolysaccharide 3-alpha-galactosyltransferase
EC numbers: 2.4.1.44 (lipopolysaccharide 3-alpha-galactosyltransferase)
Source identifiers: ModelSEED rxn06068
MetaNetX MNXR147477
